Caption: Mapping of the metabolic pathway and dynamic changes in the representative different key metabolites in two grades of high-quality DCT. Data are shown in scatter box plot as mean ± SD using relative abundance, as calculated by normalization to total ion intensity (×105). The orange and blue boxes represent metabolite intensities in BDCT and SDCT, respectively. * indicates p < 0.05, ** indicates p < 0.001, *** represents p < 0.0005, **** suggests p < 0.0001. Statistical significance was determined by the Mann–Whitney U test
Paper: The Integration of Metabolomics, Electronic Tongue, and Chromatic Difference Reveals the Correlations between the Critical Compounds and Flavor Characteristics of Two Grades of High-Quality Dianhong Congou Black Tea. Shan Zhang, et al. Metabolites. 2023 Jul;13(7). PMC10385030, F4
Pathway figure: Mapping of the metabolic pathway and dynamic changes in the representative different key metabolites in two grades of high-quality DCT
